Possible Homo sapiens genes, matched automatically to the figure's text: CORT, MAVS, TBK1, IRF3

Caption: MAVS localizes to mitochondria to exert an anti-viral effect. H1N1 infection triggers host cell activation of the NF-κB and IRF3 signaling pathway following MAVS sensing. STING acts as a mitochondria cofactor for MAVS signaling to promote NF-κB and IRF3 production. CORT impacts the function of mitochondria, which has adverse effects on MAVS signaling. Indirubin promotes the production of IFN-β and IFITM3 by recovering MAVS signaling and maintaining mitochondrial function affected by CORT in the susceptible model. Moreover, indirubin is found to promote MAVS signaling by regulating STING following influenza A virus infection. In addition, indirubin attenuates NF-κB dependent pro-inflammatory cytokine production to alleviate pneumonia in restraint-stressed mice.
Paper: Indirubin, a bisindole alkaloid from Isatis indigotica, reduces H1N1 susceptibility in stressed mice by regulating MAVS signaling. Chong Jie, et al. Oncotarget. 2017 Dec 1;8(62):105615-105629. PMC5739664, Figure 7
Pathway figure: Indirubin, a bisindole alkaloid from Isatis indigotica, reduces H1N1 susceptibility in stressed mice by regulating MAVS signaling
